MNXR186859: reaction in the MetaNetX namespace

Reaction: 4 diphosphate (MNXM11) + S-demethyl-thiocoraline dithiol (MNXM165125) + 4 AMP (MNXM728294) + 2 ACP (MNXM740696) = 4 S-adenosyl-L-methionine (MNXM1363767) + 2 a 3-hydroxyquinaldyl-D-cysteinyl-glycyl-[non-ribosomal peptide synthase] (MNXM164243) + 4 ATP (MNXM3) + 4 L-cysteine (MNXM738068)
Not balanced or not checked.
Compounds:
- diphosphate (MNXM11; chebi:33019), HO7P2, charge -3, SMILES [H]OP(=O)([O-])OP(=O)([O-])[O-]
- S-demethyl-thiocoraline dithiol (MNXM165125; seedM:cpd35651), C46H51N10O12S6, charge -3, SMILES CN1C(=O)CNC(=O)[C@@H](NC(=O)C2=NC3=CC=CC=C3C=C2O)CSC(=O)[C@@H](CS)N(C)C(=O)[C@@H](C[S-])N(C)C(=O)CNC(=O)[C@@H](NC(=O)C2=NC3=CC=CC=C3C=C2O)CSC(=O)[C@@H](C[S-])N(C)C(=O)[C@H]1C[S-]
- AMP (MNXM728294; chebi:456215), C10H12N5O7P, charge -2, SMILES NC1=NC=NC2=C1N=CN2[C@@H]1O[C@H](COP(=O)([O-])[O-])[C@@H](O)[C@H]1O
- ACP (MNXM740696; seedM:cpd11493)
- S-adenosyl-L-methionine (MNXM1363767; chebi:59789), C15H23N6O5S, charge 1, SMILES C[S+](CC[C@H]([NH3+])C(=O)[O-])C[C@H]1O[C@@H](N2C=NC3=C2N=CN=C3N)[C@H](O)[C@@H]1O
- a 3-hydroxyquinaldyl-D-cysteinyl-glycyl-[non-ribosomal peptide synthase] (MNXM164243; metacycM:HQA-D-Cys-Gly-NRPS), C29H38N6O12PS2*2, charge -1, SMILES [*]N[C@@H](COP(=O)([O-])OCC(C)(C)[C@@H](O)C(=O)NCCC(=O)NCCSC(=O)CNC(=O)[C@@H](CS)NC(=O)C1=NC2=CC=CC=C2C=C1O)C([*])=O
- ATP (MNXM3; chebi:30616), C10H12N5O13P3, charge -4, SMILES NC1=NC=NC2=C1N=CN2[C@@H]1O[C@H](COP(=O)([O-])OP(=O)([O-])OP(=O)([O-])[O-])[C@@H](O)[C@H]1O
- L-cysteine (MNXM738068; chebi:35235), C3H7NO2S, charge 0, SMILES [NH3+][C@@H](CS)C(=O)[O-]

The same reaction in each source database:
- ModelSEED rxn46406: 4 ATP + 4 S-Adenosyl-L-methionine + 4 L-Cysteine + 2 HQA-D-Cys-Gly-NRPS = 4 PPi + 4 AMP + 8 H+ + 2 ACP + S-demethyl-thiocoraline dithiol
